Polypeptide chain elongation in Vibrio vulnificus (strain YJ016)

Class: Protein biosynthesis

Member: Elongation factor P, gene efp (VV3102), UniProt Q7MGX2
  Location: Cytoplasm
  Function: Involved in peptide bond synthesis. Alleviates ribosome stalling that occurs when 3 or more consecutive Pro residues or the sequence PPG is present in a protein, possibly by augmenting the peptidyl transferase activity of the ribosome. Modification of Lys-34 is required for alleviation.
  Evidence for the pathway: by sequence model
Member: Elongation factor protein EfpL, gene efpL (VV1229), UniProt Q7MM44
  Location: Cytoplasm
  Function: Involved in peptide bond synthesis. Alleviates ribosome stalling at di-proline-containing sequences; in rare cases stalled nascent peptides lacking di-Pro can also be rescued.
  Evidence for the pathway: by sequence model
